A pathway curated in 58 organisms.

Members:
- L-fucose mutarotase (EC 5.1.3.29), 54 proteins: alpha-L-fucose = beta-L-fucose
- Fucose mutarotase (EC 5.1.3.29), 3 proteins: alpha-L-fucose = beta-L-fucose
- L-fucose mutarotase (EC 5.1.3.29, 5.4.99.62), 1 protein: alpha-L-fucose = beta-L-fucose; beta-D-ribopyranose = beta-D-ribofuranose

Pathway: L-fucose metabolism (carbohydrate metabolism).
